Regulon: QorR regulon
Organism: Rhodococcus opacus B4
Source: RegPrecise 3
Regulator type: Transcription factor
Regulation mode: repressor
Size: 2 genes in 2 operons
Method: comparative genomics reconstruction; positions are relative to the first gene's start codon
Biological process: Energy metabolism
Regulator family: HxlR
Regulator locus tag: ROP_18560
Regulog: QorR - Nocardiaceae

Regulated operons:
Operon qorB
  Site: GCACTTACGAAAAATTAGTGC at -78 (score 6.6)
  qorB (ROP_18550): Quinone oxidoreductase 2, NAD(P)H dependent (EC 1.6.5.2)
Operon qorR
  Site: GCACTAATTTTTCGTAAGTGC at -66 (score 6.6)
  qorR (ROP_18560): Redox-sensing transcriptional regulator QorR, HxlR family
